# secretion protein SecY (secY, PA4243); also called prlA

Organism: Pseudomonas aeruginosa PAO1
Location: Cytoplasmic Membrane
General function: secretion, protein transport

## Gene Ontology
Process: secretion; protein transport